Reaction: O2 + (S)-Mandelate + Tetrahydrobiopterin <-> H2O + 6,7-Dihydrobiopterin + (S)-4-Hydroxymandelate (SABIO-RK)
Pathways: Aminobenzoate degradation; Microbial metabolism in diverse environments
KEGG Reaction: R03794